Pathway: 1-deoxy-D-xylulose 5-phosphate biosynthesis
Organism: Anaeromyxobacter dehalogenans (strain ATCC BAA-258 / DSM 21875 / 2CP-1)

Class: Metabolic intermediate biosynthesis

Sub-pathway: 1-deoxy-D-xylulose 5-phosphate from D-glyceraldehyde 3-phosphate and pyruvate
Step 1 of 1: 1-deoxy-D-xylulose-5-phosphate synthase, gene dxs (A2cp1_1225), UniProt B8JFY1, EC 2.2.1.7
  D-glyceraldehyde 3-phosphate + pyruvate + H(+) = 1-deoxy-D-xylulose 5-phosphate + CO2 [RHEA:12605]
  Cofactors: Mg(2+), thiamine diphosphate
  Evidence for the pathway: by sequence model
